# G13042 + H2O <=> G12336 + L-Iduronic acid
KEGG reaction R07822

Equation:
G13042 + H2O <=> G12336 + L-Iduronic acid

Compounds:
* H2O (C00001, H2O)
* L-Iduronic acid (C06472, C6H10O7)

Pathways:
* Glycosaminoglycan degradation (map00531)
* Metabolic pathways (map01100)

Modules:
* Dermatan sulfate degradation (M00076)

Enzymes:
* L-iduronidase (EC 3.2.1.76)

Orthologs:
* L-iduronidase (IDUA, K01217): human IDUA
